Pathway figure: The IMD pathway and its regulation by Die and WntD
Paper: WntD and Diedel: Two immunomodulatory cytokines in Drosophila immunity. Olivier Lamiable, et al. Fly (Austin). 2016 Oct-Dec;10(4):187-194. PMC5036923, Figure 1
Text mining of the figure suggests these Homo sapiens genes: FZD4, TAB2, FADD

Caption: Schematic representation of the IMD pathway and its regulation by Die and WntD. Die, acting through an unknown receptor, suppresses activation of the IMD pathway in response to endogenous signals or following SINV infection. WntD, acting through the receptor Fz4, suppresses activation of the IMD pathway by the intracellular bacteria Listeria monocytogenes, which is detected by the cytosolic receptor PGRP-LE. Both cytokines down-regulate expression of IMD target genes, including edin.
